Edrophonium
Homo sapiens, Comparative Toxicogenomics Database, MeSH D004491

Edrophonium results in decreased activity of protein:
- ACHE (PMID 25522658)

Interactions in context:
- Edrophonium binds to and results in decreased activity of ACHE protein (PMID 27297626)
- Edrophonium inhibits the reaction [asoxime chloride inhibits the reaction [cyclohexyl methylphosphonofluoridate results in decreased activity of ACHE protein]] (PMID 25522658)
- Edrophonium inhibits the reaction [asoxime chloride inhibits the reaction [Sarin results in decreased activity of ACHE protein]] (PMID 25522658)
- Edrophonium inhibits the reaction [Obidoxime Chloride metabolite results in decreased activity of ACHE protein] (PMID 25522658)
- Edrophonium promotes the reaction [Obidoxime Chloride inhibits the reaction [Sarin results in decreased activity of ACHE protein]] (PMID 25522658)
- Edrophonium binds to and results in decreased activity of BCHE protein (PMID 31173753)
